The involvement of several TMEMs in tumor growth through the TGFB signaling pathway
TMEM Proteins in Cancer: A Review. Kathleen Schmit, et al. Front Pharmacol. 2018;9:1345. PMC6291505, F1

Schematic representation of the involvement of several TMEMs in tumor growth through the TGF-β signaling pathway. The activation of TGF-β signaling pathway has been implicated in many cellular processes and in tumor growth. This activation is induced by its ligand which then activates the phosphorylation of serine/threonine residues and triggers phosphorylation of the intracellular effectors, SMADs (blue). TGF-β receptors can also activate Smad-independent pathways (pink). In early stage TGF-β plays a tumor suppressor role whereas, in advanced stage, cancer cells benefit from TGF-β to initiate proliferation, invasion and metastasis dissemination. It seems that several TMEM proteins are involved in tumor growth through TGF-β activation in order to facilitate malignant progression and EMT progression. The stars represent the effectors deregulated by TMEMs.

Text mining of the figure suggests these Homo sapiens genes: TMEM158, TMEM14A, TMEM97, TMEM88, GSK3B, CTNNB1, CDH1, TF
Text mining of the figure suggests these Mus musculus genes: Smad2, Smad3, ras, Tmem158, Tmem14a, Smad4, Tmem97, Tmem88, Gsk3b, Ctnnb1, Cdh1
